Pathway figure: Microglial Inflammatory-Metabolic Pathways and Their Potential Therapeutic Implication in Major Depressive Disorder
Paper: Microglial Inflammatory-Metabolic Pathways and Their Potential Therapeutic Implication in Major Depressive Disorder. Reza Rahimian, et al. Front Psychiatry. 2022;13:871997. PMC9245023, F2

Caption: Anti-inflammatory pathways in microglia. (A) Gal-3 induces alternative microglia activation through interaction with IL-4 receptor (IL4R). Following Gal-3 lattice formation the carbohydrate-binding site of Gal-3 molecules interacts with glycosylated IL4R and prevents their endocytosis and also over activation of IL4R and its anti-inflammatory signaling. (B) Activation of α7 nAChR on microglia triggers anti-inflammatory cascades, including Janus kinase (JAK)/signal transducer and activator of transcription (STAT) and PI3K/Akt, which potentiate the activity of transcriptional factor Nrf2 and its downstream pathways (HO-1 and CAT), and inhibits the canonical proinflammatory protein NFκB, which governs the production of proinflammatory cytokines (e.g., TNF-α) and enzymes (e.g., iNOS and COX-2) involved in neuroinflammation. This pathway can be induced by tropisetron and RG3487. (C) IL-4 can interact with its tyrosine kinase IL4R on microglia cell surface. This interaction might activate one of the canonical transcriptional factors that are involved in microglia polarization such as PPAR-γ. Pioglitazone activates PPAR-γ. (D) By crosslinking insulin-like growth factor 1 receptor (IGFR-1), secreted Gal-3 will prevent early endocytosis and over-activate the Janus kinase (JAK)/signal transducer and activator of transcription STAT pathway and the transcription of genes needed for production of anti-inflammatory cytokines such as IL-4. IL-4, interleukin 4; iNOS, inducible nitric oxide synthase; TNF-α, tumor necrosis factor-α; JAK, Janus kinase; STAT, signal transducer and activator of transcription; NFAT, nuclear factor of activated T-cells; NF-κB, nuclear factor kappa B; α7 nAChR, α7 nicotinic acetylcholine receptors; Gal-3, galectin-3; IGFR, insulin-like growth factor 1 (IGF-1) receptor; PPAR-γ, peroxisome proliferator- activated receptor-gamma.
